Organism: Homo sapiens

Regulation collected from pathway and interaction resources:
Signalling regulators without a cited paper, each activates [this gene product]: GNB5 [KEGG]
AR (Androgen receptor) regulates transcription of [this gene product] [HTRIdb; PMID 20610535]
E2F4 (Transcription factor E2F4) regulates transcription of [this gene product] [HTRIdb; PMID 17531812]
Binding partners, no direction known: ADRB2 [HINT, HPRD, InnateDB; PMID 12297500, 28298427]; KCNJ3 [HPRD, InnateDB; PMID 8929423, 9023358, 12297500]; KCNJ9 [BioGRID, HPRD, InnateDB; PMID 10956667, 12297500]

Intercellular roles and location: intracellular, ion channel, peripheral, receptor, transmembrane, transporter

Target: KCNJ6
Identifier: P48051
Protein name: G protein-activated inward rectifier potassium channel 2